MARCHF3 (membrane-associated ring finger (C3HC4) 3)
Signalling relations curated in SPIKE. Organism: Homo sapiens.

Interacts with: UBE2D3 (Y2H) [PMID 19549727]; UBE2E1 (Y2H) [PMID 19549727]; UBE2D2 (Y2H) [PMID 19549727]; UBE2L6 (Y2H) [PMID 19549727]; UBE2D4 (Y2H) [PMID 19549727]